A lipid-related gene of Arabidopsis thaliana (LIPID MAPS Proteome Database).

Similarity: Belongs to the caleosin family. {ECO:0000305}.
Subcellular Location: Lipid droplet {ECO:0000250}.
GO component: lipid particle (IEA)
Domains: Caleosin

Name of this entry: AT1G23250, Caleosin-related family protein (Arabidopsis thaliana).